glycine betaine biosynthesis V (from glycine) (MetaCyc pathway; reactions matched in BKMS-react)

1. S-adenosyl-L-methionine + glycine = S-adenosyl-L-homocysteine + sarcosine
   enzyme: glycine/sarcosine N-methyltransferase (EC 2.1.1.156); glycine/sarcosine/dimethylglycine N-methyltransferase (EC 2.1.1.162); glycine N-methyltransferase (EC 2.1.1.20) [Homo sapiens GNMT; Mus musculus Gnmt]
   note: further methylation of sarcosine to N,N-dimethylglycine (ec 2.1.1.156, see R07243); natural substrates
   ids: KEGG R00367; MetaCyc GLYCINE-N-METHYLTRANSFERASE-RXN; SABIO-RK 834; BRENDA BR43887
2. S-adenosyl-L-methionine + sarcosine = S-adenosyl-L-homocysteine + N,N-dimethylglycine
   enzyme: glycine/sarcosine N-methyltransferase (EC 2.1.1.156); sarcosine/dimethylglycine N-methyltransferase (EC 2.1.1.157); glycine/sarcosine/dimethylglycine N-methyltransferase (EC 2.1.1.162); no enzyme assigned
   note: Unlike EC 2.1.1.156 (glycine/sarcosine N-methyltransferase), EC 2.1.1.157 (sarcosine/dimethylglycine N-methyltransferase) and EC 2.1.1.161 (dimethylglycine N-methyltransferase), this enzyme, from the halophilic methanoarchaeon Methanohalophilus portucalensis, can methylate glycine and all of its intermediates to form the compatible solute betaine |CITS: [17098399]|.; natural substrates
   ids: KEGG R07243; MetaCyc RXN-9679; BRENDA BR48619
3. S-adenosyl-L-methionine + N,N-dimethylglycine = S-adenosyl-L-homocysteine + betaine + H+
   enzyme: sarcosine/dimethylglycine N-methyltransferase (EC 2.1.1.157); dimethylglycine N-methyltransferase (EC 2.1.1.161); glycine/sarcosine/dimethylglycine N-methyltransferase (EC 2.1.1.162)
   note: natural substrates
   ids: KEGG R07244; MetaCyc RXN-9680; BRENDA BR48621
Gene names in square brackets are Swiss-Prot proteins with that EC number.